Organism: Mus musculus

Ligands in cell-cell communication lists:
1. Rac1 (Ras-related C3 botulinum toxin substrate 1): listed by Ding 2016

Receptor: Dmpk
Protein name: Myotonin-protein kinase